Organism: Homo sapiens
Source: Baccin2019, functional category of intercellular communication
Parent category: receptor

Members (38):
ACVR1B, ACVR1C, ACVR2A, ALK, CDH10, CDH7, EGFR, ERBB2, ERBB3, ERBB4, FGFR1, FLT4, GFRA1, GFRA2, GFRA3, IGF2R, INSR, KDR, KLB, LEPR, NGFR, NOTCH1, NOTCH2, NOTCH3, NRP1, NRP2, NTRK1, NTRK2, NTRK3, PDGFRA, PDGFRB, PROKR2, PTPRZ1, RET, SDC1, SDC2, SDC3, TSPAN1

Category: growth factor